Reaction: Cyanide + Isophthaldehyde <-> (2S)-Hydroxy-(3-formylphenyl)acetonitrile (SABIO-RK)

Baliospermum montanum: (S)-hydroxynitrile lyase (EC 4.1.2.47), bmhnl (D1MX73). Source: S-selective hydroxynitrile lyase from a plant Baliospermum montanum: molecular characterization of recombinant enzyme (PMID 21352863).
  - Isophthaldehyde + Cyanide => (2S)-Hydroxy-(3-formylphenyl)acetonitrile; tissue leaf; rate law Michaelis-Menten; recombinant; pH 4, 25 °C; Km(Isophthaldehyde) 0.023 M, kcat/Km(Isophthaldehyde) 930 M^-1 s^-1, Vmax 0.0007233 mol s^-1 g^-1, kcat 21.4 s^-1